UDP-N-acetyl-D-glucosamine:lipopolysaccharide N-acetylglucosaminyltransferase
KEGG reaction R01996

Equation:
UDP-N-acetyl-alpha-D-glucosamine + Lipopolysaccharide <=> UDP + N-Acetyl-D-glucosaminyllipopolysaccharide

Compounds:
  UDP (C00015, C9H14N2O12P2)
  UDP-N-acetyl-alpha-D-glucosamine (C00043, C17H27N3O17P2)
  Lipopolysaccharide (C00338)
  N-Acetyl-D-glucosaminyllipopolysaccharide (C04539)

Substrate-product pairs:
  UDP / UDP-N-acetyl-alpha-D-glucosamine (RC00005)

Enzymes:
  lipopolysaccharide N-acetylglucosaminyltransferase (EC 2.4.1.56)

Orthologs:
  UDP-N-acetylglucosamine:(glucosyl)LPS alpha-1,2-N-acetylglucosaminyltransferase (waaK, rfaK, K03280)
